Cold acclimation

Organism: Oryza sativa
Source: Plant Reactome R-OSA-8879066

Parent pathway: Response to cold temperature

Steps:

(1) Cold acclimation
Positive regulators: COR gene homologs [nucleoplasm]